PIM1: pathway-derived functional interactions
Reactome functional interaction network. Organism: Homo sapiens.

PIM1 acts on [activation] NFATC1.
PIM1 is acted on by [activation] HRAS, KRAS, NRAS.
PIM1 is acted on by [expression control, same complex, shared input] MYC.
PIM1 is acted on by [expression control, same reaction] CEBPB.
PIM1 is acted on by [expression control] EP300, FOXA2, HDAC2, HNF4A, RAD21, RXRA, SP1, STAT1, STAT3, STAT4, STAT5A, STAT5B, TFAP2A, USF1.
PIM1 is functionally linked, without direction, to [same complex, shared input] MAX, MYB, SND1.
PIM1 is functionally linked, without direction, to [same reaction] CEBPA, CEBPD, SMARCA2.